Organism: Homo sapiens
Location: Cell membrane; Multi-pass membrane protein
General function: Amino acid transport and metabolism
Specific function: Functions as a sodium-dependent amino acid transporter. Mediates the saturable, pH-sensitive and electrogenic cotransport of glutamine and sodium ions with a stoichiometry of 1:1. May also transport small zwitterionic and aliphatic amino acids with a lower affinity. May supply glutamatergic and GABAergic neurons with glutamine which is required for the synthesis of the neurotransmitters glutamate and GABA
Domains: Aa_trans (PF01490)

## Associated metabolites
Sodium; Lithium

## References
PMID 14702039, PMID 15489334, PMID 18669648, PMID 18691976, PMID 19369195, PMID 17081983, PMID 16303743, PMID 16148032, PMID 10891391, PMID 12388062, PMID 15054072, PMID 16583402

Protein: Sodium-coupled neutral amino acid transporter 1 (gene SLC38A1, UniProt Q9H2H9, HMDBP03337, locus 12q13.11); also called Amino acid transporter A1, N-system amino acid transporter 2, Solute carrier family 38 member 1, System A amino acid transporter 1, System N amino acid transporter 1